Candidate Homo sapiens genes, from OCR of the figure and alias matching: MTR, MTHFR, DHFR, TK1

Caption: One-carbon metabolism in the cytoplasm and nucleus. One-carbon metabolism is required for the synthesis of purines, dTMP, and methionine. Mitochondrial-derived formate can enter the cytoplasm and function as a one-carbon unit for folate metabolism through the activity of MTHFD1. At S-phase, the enzymes of the de novo dTMP synthesis pathway undergo SUMO-dependent translocation to the nucleus. DHF, dihydrofolate; DHFR, dihydrofolate reductase; dTMP, thymidylate; MTHFD1, methylenetetrahydrofolate dehydrogenase 1; MTHFR, methylenetetrahydrofolate reductase; MTR, methionine synthase; S, C, D, synthetase, cyclohydrolate, and dehydrogenase activities of MTHFD1, respectively; SHMT1, serine hydroxymethyltransferase 1; SUMO, small ubiquitin-like modifier; THF, tetrahydrofolate; TYMS, thymidylate synthase.
Paper: Maternal dietary uridine causes, and deoxyuridine prevents, neural tube closure defects in a mouse model of folate-responsive neural tube defects. Lucia Martiniova, et al. Am J Clin Nutr. 2015 Apr;101(4):860-869. PMC4381776, FIGURE 1
Pathway figure: One-carbon metabolism in the cytoplasm and nucleus
